Uptake of iron/ siderophores

Organism: Bacillus subtilis 168
Source: SubtiWiki functional category

Genes and their functions:
- fecC (BSU_07520): iron uptake
   product: iron/ citrate ABC transporter (binding protein)
   localization: associated to the membrane (via fecD-fecE) [PMID 10092453, 18763711]; extracellular (signal peptide) [PMID 18957862], lipid modification as retention signal
- fecD (BSU_07510): acquisition of iron
   product: iron/citrate ABC transporter (permease)
   localization: cell membrane [PMID 10092453]
- fecE (BSU_07500): iron uptake
   product: iron/citrate ABC transporter (permease)
   localization: cell membrane [PMID 10092453]
- fecF (BSU_07490): iron uptake
   product: iron/citrate ABC transporter (ATP-binding protein)
   EC: 3.6.3.-
   localization: associated to the membrane (via fecD-fecE) [PMID 10092453]
- feuA (BSU_01630): acquisition of iron
   product: ABC transporter for the siderophores Fe-enterobactin and Fe-bacillibactin (binding protein) [PMID 28283524]
   modification: FeuA is a lipoprotein with a N-acetyl-S-diacyl-glyceryl-cysteine structure  [PMID 22303020]
   localization: associated to the membrane (lipoprotein) [PMID 22303020]; extracellular (signal peptide) [PMID 18957862]
- feuB (BSU_01620): acquisition of iron
   product: ABC transporter for the siderophores Fe-enterobactin and Fe-bacillibactin (integral membrane protein)
   localization: cell membrane [PMID 10092453]
- feuC (BSU_01610): acquisition of iron
   product: ABC transporter for the siderophores Fe-enterobactin and Fe-bacillibactin (integral membrane protein)
   localization: cell membrane [PMID 10092453]
- fhuB (BSU_33310): siderophore uptake
   product: hydroxamate siderophore ABC transporter  (ferrichrome und ferrioxamine) (permease)
   localization: cell membrane (according to UniProt)
- fhuC (BSU_33290): siderophore uptake
   product: hydroxamate siderophore ABC transporter (ATP-binding protein) (ferrichrome und ferrioxamine)
   EC: 3.6.3.34
   reaction: ATP + H2O + Fe3+-hydroxamate complex-[hydroxamate-binding protein](Side 1) => ADP + phosphate + Fe3+-hydroxamate complex(Side 2) + [hydroxamate-binding protein] (according to UniProt)
   localization: cell membrane (according to UniProt)
- fhuD (BSU_33320): siderophore uptake
   product: hydroxamate siderophore ABC transporter (only ferrichrome) (binding protein)
   localization: cell membrane (according to Swiss-Prot),  extracellular (signal peptide) [PMID 18957862]
- fhuG (BSU_33300): siderophore uptake
   product: hydroxamate siderophore ABC transporter (ferrichrome und ferrioxamine) (permease)
   localization: cell membrane (according to UniProt)
- fpbN (BSU_03800): acquisition of iron
   product: petrobactin ABC transporter (permease)
   reaction: uptake of the siderophore petrobactin [PMID 19955416]
   localization: cell membrane [PMID 10092453]
- fpbO (BSU_03810): acquisition of iron
   product: petrobactin ABC transporter (permease)
   reaction: uptake of the siderophore petrobactin [PMID 19955416]
   localization: cell  membrane [PMID 10092453]
- fpbP (BSU_03820): acquisition of iron
   product: petrobactin ABC transporter (ATP-binding protein)
   reaction: uptake of the siderophore petrobactin [PMID 19955416]; Fe(III)-siderophore + ATP + H2O => Fe(III)-siderophore + ADP + H+ + phosphate (according to UniProt)
   localization: associated to the membrane (via fpbN-fpbO) [PMID 10092453]
- fpbQ (BSU_03830): acquisition of iron
   product: petrobactin ABC transporter (binding protein)
   reaction: uptake of the siderophore petrobactin [PMID 19955416]
   localization: associated to the membrane (via fpbN-fpbO) [PMID 10092453, 18763711]; extracellular (signal peptide) [PMID 18957862]
- yfhA (BSU_08460): acquisition of iron
   product: ABC transporter for the siderophore schizokinen and arthrobactin (permease)
   localization: cell membrane [PMID 10092453]
- yfiY (BSU_08440): acquisition of iron
   product: ABC transporter for the siderophore schizokinen and arthrobactin (binding protein)
   modification: phosphorylation on (Ser-290 OR Thr-302) [PMID 17218307]
   localization: associated to the membrane (via yfhA-yfiZ) [PMID 10092453, 18763711]; extracellular (signal peptide) [PMID 18957862]
- yfiZ (BSU_08450): acquisition of iron
   product: ABC transporter for the siderophore schizokinen and arthrobactin (permease)
   localization: cell membrane [PMID 10092453]
- yhfQ (BSU_10330): iron uptake
   product: iron/ citrate ABC transporter (solute-binding protein)
   localization: associated to the membrane (via fecD-fecE) [PMID 10092453, 18763711]
- yusV (BSU_32940): acquisition of iron
   product: ABC transporter for the siderophores Fe-enterobactin, Fe-bacillibactin, schizokinen and arthrobactin  (ATP-binding protein)
   reaction: ATPase for the feuA-feuB-feuC siderophore ABC transporter and for the yfhA-yfiY-yfiZ siderophore ABC transporter
   localization: associated to the membrane (via feuB-feuC and yfhA-yfiZ) [PMID 10092453]
- yxeB (BSU_39610): siderophore uptake
   product: hydroxamate siderophore ABC transporter
   localization: extracellular (signal peptide) [PMID 18957862]; membrane, lipid modification as retention signal [PMID 18763711]

Parent categories: Cellular processes > Transporters > ABC transporters > Importers
